# The Vezatin (Vezatin) Family (TC 8.A.134)

Transporter Classification Database family. Class 8: Accessory Factors Involved in Transport; subclass 8.A: Auxiliary transport proteins. 6 transport systems.

8.A.134.1.1  Vezatin of 779 aas and 2 TMSs. It interacts with and stabilizes the acetylcholine receptors, AChRs, and is involved in the shape and stability of neuromuscular junctions (Koppel et al. 2019).
Example: Vezatin of Homo sapiens
Protein: VEZT (Q9HBM0) - Vezatin - Homo sapiens (Human) - 1 TMS - Cell membrane / Multi-pass membrane protein

8.A.134.1.2  Uncharacterized protein of 436 aas and 2 TMSs.
Example: UP of Centruroides sculpturatus (bark scorpion)
Protein: XP_023215166.1 - uncharacterized protein LOC111617991 - Centruroides sculpturatus - 2 TMS

8.A.134.1.3  Uncharacterized protein of 617 aas and 2 closely spaced TMSs.
Example: UP of Fusarium austroafricanum
Protein: KAF4455069.1 - proliferating cell nuclear antigen - Fusarium austroafricanum - 2 TMS

8.A.134.1.4  Uncharacterized protein of 710 aas and 2 TMSs.
Example: UP of Salpingoeca rosetta
Protein: XP_004998792.1 - uncharacterized protein PTSG_00242 - Salpingoeca rosetta - 1 TMS

8.A.134.1.5  Uncharacterized protein of 661 aas and 2 closely spaced TMSs.
Example: UP of Eufriesea mexicana
Protein: XP_017763445.1 - PREDICTED: uncharacterized protein LOC108553161 - Eufriesea mexicana - 2 TMS

8.A.134.1.6  Mysoin-binding motif of peroxisomes-domain-containing protein of 701 aas and 2 TMSs.
Example: Mysoin-binding protein of Absidia repens
Protein: ORZ11951.1 - Mysoin-binding motif of peroxisomes-domain-containing protein - Absidia repens - 1 TMS